# L-Glutamine
Organism: Homo sapiens

Receptors in cell-cell communication lists:
1. GPRC6A (G protein-coupled receptor family C group 6 member A): listed by MEBOCOST, MetaLinksDB; metabolite receptor; metabolite activation; metabolite binding; score 800
2. AR (Androgen receptor): listed by MetaLinksDB; metabolite activation; score 935
3. SLC1A5 (Neutral amino acid transporter B(0)): listed by MEBOCOST; metabolite transporter; PMID 31535081, 30452920, 33953707, 34525179, 27154413, 25683269, 31881361, 28798141, 28507054, 25337245, 23213057, 32438035, 30025811, 33632871, 30935948, 33505538, 32422185, 30470977, 30671766, 25759021, 32747796, 31150647, 34054543, 31668020, 29208682, 32996252, 29542325, 30541099, 30071532, 34075790, 31866442, 26724577, 27055152, 33457003, 29337138, 32021249
4. SLC38A1 (Sodium-coupled neutral amino acid symporter 1): listed by MEBOCOST; metabolite transporter; PMID 26724577
5. SLC38A2 (Sodium-coupled neutral amino acid symporter 2): listed by MEBOCOST; metabolite transporter; PMID 32996252, 25759021, 26724577
6. SLC38A3 (Sodium-coupled neutral amino acid transporter 3): listed by MEBOCOST; metabolite transporter; PMID 26724577
7. SLC38A5 (Sodium-coupled neutral amino acid transporter 5): listed by MEBOCOST; metabolite transporter; PMID 26724577
8. SLC38A7 (Sodium-coupled neutral amino acid transporter 7): listed by MEBOCOST; metabolite transporter; PMID 26724577
9. SLC38A8 (Solute carrier family 38 member 8): listed by MEBOCOST; metabolite transporter; PMID 26724577
10. SLC3A2 (Amino acid transporter heavy chain SLC3A2): listed by MEBOCOST; metabolite transporter; PMID 33953707, 30671766
11. SLC43A1 (Large neutral amino acids transporter small subunit 3): listed by MEBOCOST; metabolite transporter
12. SLC6A14 (Sodium- and chloride-dependent neutral and basic amino acid transporter B(0+)): listed by MEBOCOST; metabolite transporter; PMID 26724577
13. SLC6A19 (Sodium-dependent neutral amino acid transporter B(0)AT1): listed by MEBOCOST; metabolite transporter; PMID 26724577
14. SLC7A5 (Large neutral amino acids transporter small subunit 1): listed by MEBOCOST; metabolite transporter; PMID 33953707, 30671766, 26724577, 33505538
15. SLC7A6 (Y+L amino acid transporter 2): listed by MEBOCOST; metabolite transporter; PMID 26724577
16. SLC7A7 (Y+L amino acid transporter 1): listed by MEBOCOST; metabolite transporter; PMID 26724577